RHEA:18037: agmatine deiminase

Enzyme classification: EC 3.5.3.12, agmatine deiminase
Equation: agmatine + H2O = N-carbamoylputrescine + NH4(+)
Left side:
- agmatine [agmatinium(2+)]: CHEBI:58145; formula C5H16N4, charge 2; SMILES NC(=[NH2+])NCCCC[NH3+]
- H2O [water]: CHEBI:15377; formula H2O, charge 0; SMILES O
Right side:
- N-carbamoylputrescine [N-carbamoylputrescinium(1+)]: CHEBI:58318; formula C5H14N3O, charge 1; SMILES NC(=O)NCCCC[NH3+]
- NH4(+) [ammonium]: CHEBI:28938; formula H4N, charge 1; SMILES [NH4+]
Reaction SMILES (left to right): NC(=[NH2+])NCCCC[NH3+].[H]O[H]>>NC(=O)NCCCC[NH3+].[H][N+]([H])([H])[H]
Status: approved, chemically balanced.
Gene Ontology function: GO:0047632 agmatine deiminase activity
Cross-references: MetaCyc AGMATINE-DEIMINASE-RXN; KEGG R01416

Enzymes curated in Swiss-Prot (60 proteins, 58 organisms):
- Arabidopsis thaliana (Mouse-ear cress): AIH, Agmatine deiminase (Q8GWW7; physiological direction left-to-right; experimental; PMID:12782327, PMID:12914918)
- Enterococcus faecalis (strain ATCC 700802 / V583): aguA, Putative agmatine deiminase (Q837U5; physiological direction left-to-right; experimental; PMID:17028272)
- Pseudomonas aeruginosa (strain ATCC 15692 / DSM 22644 / CIP 104116 / JCM 14847 / LMG 12228 / 1C / PRS 101 / PAO1): aguA, Agmatine deiminase (Q9I6J9; experimental; PMID:11673419)
- Ectopseudomonas mendocina (strain ymp) (Pseudomonas mendocina): aguA, Agmatine deiminase (A4XP44; by sequence model)
- Lactococcus lactis subsp. lactis (strain IL1403) (Streptococcus lactis): aguA, Putative agmatine deiminase (Q9CEY6; by sequence model)
- Latilactobacillus sakei subsp. sakei (strain 23K) (Lactobacillus sakei subsp. sakei): aguA, Putative agmatine deiminase (Q8RPX2; by sequence model)
- Legionella pneumophila (strain Lens): aguA, Putative agmatine deiminase (Q5X0L4; by sequence model)
- Legionella pneumophila (strain Paris): aguA, Putative agmatine deiminase (Q5X986; by sequence model)
- Legionella pneumophila subsp. pneumophila (strain Philadelphia 1 / ATCC 33152 / DSM 7513): aguA, Putative agmatine deiminase (Q5ZZK4; by sequence model)
- Listeria monocytogenes serotype 4b (strain F2365): aguA2, Putative agmatine deiminase 2 (Q725C4; by sequence model); aguA1, Putative agmatine deiminase 1 (Q725C6; by sequence model)
- Listeria monocytogenes serovar 1/2a (strain ATCC BAA-679 / EGD-e): aguA2, Putative agmatine deiminase 2 (Q8YAS3; by sequence model); aguA1, Putative agmatine deiminase 1 (Q8YAS5; by sequence model)
- Marinomonas sp. (strain MWYL1): aguA, Putative agmatine deiminase (A6VVD9; by sequence model)
- Medicago truncatula (Barrel medic) (Medicago tribuloides): AIH, Agmatine deiminase (G7JT50; physiological direction left-to-right; by similarity)
- Mycoplasma capricolum subsp. capricolum (strain California kid / ATCC 27343 / NCTC 10154): aguA, Putative agmatine deiminase (Q2SRJ6; by sequence model)
- Mycoplasma mycoides subsp. mycoides SC (strain CCUG 32753 / NCTC 10114 / PG1): aguA, Putative agmatine deiminase (Q6MSR8; by sequence model)
- Pectobacterium atrosepticum (strain SCRI 1043 / ATCC BAA-672) (Erwinia carotovora subsp. atroseptica): aguA, Putative agmatine deiminase (Q6CZ80; by sequence model)
- Photobacterium profundum (strain SS9): aguA, Putative agmatine deiminase (Q6LG16; by sequence model)
- Pseudomonas aeruginosa (strain LESB58): aguA, Agmatine deiminase (B7V2K4; by sequence model)
- Pseudomonas aeruginosa (strain UCBPP-PA14): aguA, Agmatine deiminase (Q02UC5; by sequence model)
- Pseudomonas fluorescens (strain ATCC BAA-477 / NRRL B-23932 / Pf-5): aguA, Agmatine deiminase (Q4KJX9; by sequence model)
- Pseudomonas fluorescens (strain SBW25): aguA, Agmatine deiminase (C3K5U8; by sequence model)
- Pseudomonas paraeruginosa (strain DSM 24068 / PA7) (Pseudomonas aeruginosa (strain PA7)): aguA, Agmatine deiminase (A6UY93; by sequence model)
- Pseudomonas putida (strain ATCC 47054 / DSM 6125 / CFBP 8728 / NCIMB 11950 / KT2440): aguA, Agmatine deiminase (Q88R68; by sequence model)
- Pseudomonas putida (strain ATCC 700007 / DSM 6899 / JCM 31910 / BCRC 17059 / LMG 24140 / F1): aguA, Agmatine deiminase (A5VX45; by sequence model)
- Pseudomonas putida (strain GB-1): aguA, Agmatine deiminase (B0KI18; by sequence model)
- Pseudomonas savastanoi pv. phaseolicola (strain 1448A / Race 6) (Pseudomonas syringae pv. phaseolicola (strain 1448A / Race 6)): aguA, Agmatine deiminase (Q48Q55; by sequence model)
- Pseudomonas syringae pv. syringae (strain B728a): aguA, Agmatine deiminase (Q4ZLL3; by sequence model)
- Pseudomonas syringae pv. tomato (strain ATCC BAA-871 / DC3000): aguA, Agmatine deiminase (Q87UB2; by sequence model)
- Selenomonas ruminantium: aguA, Putative agmatine deiminase (Q5KR05; by sequence model)
- Shewanella baltica (strain OS155 / ATCC BAA-1091): aguA, Putative agmatine deiminase (A3D798; by sequence model)
- Shewanella baltica (strain OS185): aguA, Putative agmatine deiminase (A6WR31; by sequence model)
- Shewanella baltica (strain OS195): aguA, Putative agmatine deiminase (A9KYH3; by sequence model)
- Shewanella baltica (strain OS223): aguA, Putative agmatine deiminase (B8E8S8; by sequence model)
- Shewanella frigidimarina (strain NCIMB 400): aguA, Putative agmatine deiminase (Q083U9; by sequence model)
- Shewanella oneidensis (strain ATCC 700550 / JCM 31522 / CIP 106686 / LMG 19005 / NCIMB 14063 / MR-1): aguA, Putative agmatine deiminase (Q8EIF2; by sequence model)
- Shewanella putrefaciens (strain CN-32 / ATCC BAA-453): aguA, Putative agmatine deiminase (A4Y946; by sequence model)
- Shewanella sp. (strain ANA-3): aguA, Putative agmatine deiminase (A0L0W9; by sequence model)
- Shewanella sp. (strain MR-4): aguA, Putative agmatine deiminase (Q0HF12; by sequence model)
- Shewanella sp. (strain MR-7): aguA, Putative agmatine deiminase (Q0HYZ3; by sequence model)
- Shewanella sp. (strain W3-18-1): aguA, Putative agmatine deiminase (A1RHF0; by sequence model)
- Streptococcus mutans serotype c (strain ATCC 700610 / UA159): aguA, Putative agmatine deiminase (Q8DW17; by sequence model)
- Streptococcus pneumoniae (strain 70585): aguA, Putative agmatine deiminase (C1C6Q3; by sequence model)
- Streptococcus pneumoniae (strain ATCC 700669 / Spain 23F-1): aguA, Putative agmatine deiminase (B8ZP26; by sequence model)
- Streptococcus pneumoniae (strain ATCC BAA-255 / R6): aguA, Putative agmatine deiminase (Q8DQ68; by sequence model)
- Streptococcus pneumoniae (strain CGSP14): aguA, Putative agmatine deiminase (B2IP79; by sequence model)
- Streptococcus pneumoniae (strain Hungary19A-6): aguA, Putative agmatine deiminase (B1IB89; by sequence model)
- Streptococcus pneumoniae (strain JJA): aguA, Putative agmatine deiminase (C1CDR9; by sequence model)
- Streptococcus pneumoniae (strain P1031): aguA, Putative agmatine deiminase (C1CK08; by sequence model)
- Streptococcus pneumoniae (strain Taiwan19F-14): aguA, Putative agmatine deiminase (C1CRX2; by sequence model)
- Streptococcus pneumoniae serotype 2 (strain D39 / NCTC 7466): aguA, Putative agmatine deiminase (Q04L01; by sequence model)
- Streptococcus pneumoniae serotype 4 (strain ATCC BAA-334 / TIGR4): aguA, Putative agmatine deiminase (Q97RA4; by sequence model)
- Streptomyces avermitilis (strain ATCC 31267 / DSM 46492 / JCM 5070 / NBRC 14893 / NCIMB 12804 / NRRL 8165 / MA-4680): aguA, Putative agmatine deiminase (Q82JP0; by sequence model)
- Streptomyces coelicolor (strain ATCC BAA-471 / A3(2) / M145): aguA, Putative agmatine deiminase (O86509; by sequence model)
- Stutzerimonas stutzeri (strain A1501) (Pseudomonas stutzeri): aguA, Agmatine deiminase (A4VFL7; by sequence model)
- Vibrio parahaemolyticus serotype O3:K6 (strain RIMD 2210633): aguA, Putative agmatine deiminase (Q87NU5; by sequence model)
- Yersinia pestis: aguA, Putative agmatine deiminase (Q8ZHG0; by sequence model)
- Yersinia pseudotuberculosis serotype I (strain IP32953): aguA, Putative agmatine deiminase (Q666N7; by sequence model)
- Yersinia pseudotuberculosis serotype O:1b (strain IP 31758): aguA, Putative agmatine deiminase (A7FEY8; by sequence model)

Literature: PMID:12782327, PMID:30984210, PMID:11673419, PMID:12914918, PMID:6895223
